Pathway figure: Enhancing Therapeutic Approaches for Melanoma Patients Targeting Epigenetic Modifiers
Paper: Enhancing Therapeutic Approaches for Melanoma Patients Targeting Epigenetic Modifiers. Maria Gracia-Hernandez, et al. Cancers (Basel). 2021 Dec;13(24):6180. PMC8699560, F1
Text mining of the figure suggests these Homo sapiens genes: PTEN, HDAC6, CTLA4, TNF
Text mining of the figure suggests these Mus musculus genes: ras, Pten, Hdac6, Ctla4, Tnf

Caption: Modulatory effects of epigenetic modifiers in cellular (intrinsic) and immunological (extrinsic) processes. The modulatory effects of HDAC and DNMT inhibitors (HDACi and DNMTi, respectively) in extrinsic factors include the regulation of Th1, Th2, and Treg functions, NK (natural killer) cell activation through CD137, the protumoral M2 macrophage phenotype, secretion of anti-inflammatory cytokines such as interleukin-10 (IL-10), and the stimulation of the interferon (IFN) response. Epigenetic drugs modulate key cellular pathways in melanoma cells. The MAPK pathway activated by GFR (growth factor receptor) signaling activates RAS, RAF, MEK, ERK, c-jun, and c-fos, which regulate the expression of survival and proliferation genes. Similarly, the PI3K/AKT pathway activated by RTKs (receptor tyrosine kinases) leads to the activation of PI3K (PI3 kinase), which then activates AKT and promotes survival. HDACi and DNMTi also modulate the immunogenicity of melanoma cells via increasing antigen presentation in MHC (major histocompatibility complex) and increasing the expression of ERVs (endogenous retroviruses) and RE (repetitive elements), which activates the T cells. Upon activation through TCR (T cell receptor) signaling, T cells release TNF (tumor necrosis factor), GzmB (granzyme B), PFN (perforin), and IFN. HDACi regulate the expression of immunosuppressive genes such as PD-L1 (programmed cell death ligand 1), which can be blocked using anti-PD-1 (programmed cell death 1) antibodies. HDACi generate ROS (reactive oxygen species) and induce ER (endoplasmic reticulum) stress. Additionally, HDACi and DNMTi synergize with radiation therapy and chemotherapy via inhibition of the DNA repair machinery, eventually leading to cell death.
